Curated chemical-gene interactions, Comparative Toxicogenomics Database
Organism: Mus musculus

The compound results in increased expression of mRNA:
- Adipoq, Cebpa, Fabp4, Fasn, Lep, Pparg (PMID 22956630)

The compound results in decreased activity of protein:
- Faah (PMID 27659731)

The compound results in increased activity of protein:
- Pparg (PMID 28527915)

Effects on cell and tissue processes:
- the compound results in increased positive regulation of fat cell differentiation, in 3T3-L1 Cells (PMID 27659731)

Compound: benzylparaben (MeSH C057775)
